MNXR144795: Anteisobranched cardiolipin synthesis

Reaction: Anteisobranched cardiolipin = 0.0003556 Anteisoheptadecanoylcardiolipin (B. subtilis) + 0.0003864 Anteisopentadecanoylcardiolipin (B. subtilis)
Not balanced or not checked.

The same reaction in each source database:
- ModelSEED rxn12464 (Anteisobranched cardiolipin synthesis): 0.0003556 Anteisoheptadecanoylcardiolipin (B. subtilis) + 0.0003864 Anteisopentadecanoylcardiolipin (B. subtilis) = Anteisobranched cardiolipin
